pyruvate oxidase (CoA-acetylating)
EC 1.2.3.6
Class: Oxidoreductases > Acting on the aldehyde or oxo group of donors > With oxygen as acceptor
Systematic name: pyruvate:oxygen 2-oxidoreductase (CoA-acetylating)

Reaction:
* pyruvate + CoA + O2 = acetyl-CoA + CO2 + H2O2

Reactions in KEGG:
* Pyruvate + CoA + Oxygen <=> Hydrogen peroxide + Acetyl-CoA + CO2 (R00211)

Substrates:
* pyruvate; CoA; O2

Products:
* acetyl-CoA; CO2; H2O2

Pathways:
* Pyruvate metabolism (map00620)

Comment:
* A flavoprotein (FAD). May be identical with EC 1.2.7.1 pyruvate synthase.

History:
* EC 1.2.3.6 created 1976

References:
* Reeves RE et al. An energy-conserving pyruvate-to-acetate pathway in Entamoeba histolytica. Pyruvate synthase and a new acetate thiokinase. J Biol Chem 252:726-31 (1977) PMID:13076
* Takeuchi T et al. Pyruvate oxidase (CoA acetylating) in Entamoeba histolytica. Biochem Biophys Res Commun 65:591-6 (1975) PMID:167776
